*Cysteine Metabolism in Leishmania major strain Friedlin
Subsystem of OptFlux repository model iAC560, a genome-scale metabolic model of Leishmania major strain Friedlin. It holds 7 reactions and 4 genes.

reaction | equation | compartment | EC | gene rule | PMID
SERAT: serine O-acetyltransferase | Acetyl CoA + L Serine <-> O Acetyl L serine + CoA | cytosol | 2.3.1.30 | LmjF34.2850 | -
AHSERL5i: cysteine synthase (Thiosulfate) | O Acetyl L serine + Reduced tryparedoxin + Thiosulfate -> Acetate + L Cysteine + H + Sulfite + Oxidized tryparedoxin | cytosol | 4.2.99.8 | LmjF36.3590 | -
CYSTRS: Cysteinyl-tRNA synthetase | ATP + L Cysteine + tRNA Cys HOX -> AMP + L Cysteinyl tRNA Cys + Diphosphate | cytosol | 6.1.1.16 | LmjF12.0250 | -
CYSS: cysteine synthase | O Acetyl L serine + Hydrogen sulfide -> Acetate + L Cysteine | cytosol | 4.2.99.8 | LmjF36.3590 | -
SLCYSS: O-acetyl-L-serine sulfhydrylase | O Acetyl L serine + Thiosulfate -> Acetate + S Sulfo L cysteine | cytosol | 4.2.99.8 | LmjF36.3590 | -
SPYR: 3-Sulfinylpyruvate | 3 Sulfinylpyruvate -> SO2 + Pyruvate | cytosol | - | - | -
MSTa: 3-mercaptopyruvate sulfurtransferase | H + Pyruvate + Thiocyanate CNS -> cyanide HCN + Mercaptopyruvate | cytosol | 2.8.1.2 | LmjF05.0970 | -